Organism: Rattus norvegicus
Source: CORUM
Cell line: hippocampal neurons
Purification: anti bait coimmunoprecipitation
Reference: PMID 24418105

Subunits (3):
- Gria2 (glutamate ionotropic receptor AMPA type subunit 2): Glutamate receptor 2
- Cacng8 (calcium voltage-gated channel auxiliary subunit gamma 8): Voltage-dependent calcium channel gamma-8 subunit
- Gria1 (glutamate ionotropic receptor AMPA type subunit 1): Glutamate receptor 1

Complex: Cacng8-Gria1-Gria2 complex
Transmembrane a-amino-3-hydroxy-5-methyl-4-isoxazole propionate (AMPA) receptor regulatory proteins (TARPs) are auxiliary subunits that regulate AMPA receptor trafficking to the plasma membrane and localization to postsynaptic sites. The classical TARP family consists of four members: stargazin/gamma-2, gamma-3, gamma-4 and gamma-8. The TARP gamma-8 isoform, which is highly expressed in the hippocampus, has a unique, long C-terminal domain with five distinct regions: two glycine-rich regions, a serine/arginine-rich region, a proline/alanine (P/A) rich region, and a PSD-95/Dlg/ZO-1 (PDZ) binding motif.
Functions: receptor activity; transmembrane transport; glutamate receptor activity; calcium channel activity
